Terpendole C
KEGG compound C20546

## Properties
Formula: C32H41NO5
Exact mass: 519.2985
Mol weight: 519.67

## Reactions
Terpendole J + NADPH + Oxygen + H+ <=> Terpendole C + NADP+ + 2 H2O (R10381, EC 1.14.21.-)
Terpendole C <=> Terpendole K (R10382)
Terpendole C + 2 Dimethylallyl diphosphate <=> 20,21-Diprenylterpendole C + 2 Diphosphate (R10383)

## Pathways
Indole diterpene alkaloid biosynthesis (map00403)
Biosynthesis of secondary metabolites (map01110)

## Classification
Natural toxins > Fungal toxins > Mycotoxins > Indole diterpene alkaloids

## Cross-references
PubChem: 172232286
ChEBI: 144410
